Cholestanols
Homo sapiens, Comparative Toxicogenomics Database, MeSH D002777

Cholestanols results in increased expression of protein:
- BAX, CASP3, CASP9 (PMID 33422634)

Cholestanols analog results in increased expression of mRNA:
- ABCB11, NR0B2 (PMID 15145977)

Cholestanols results in decreased expression of protein:
- BCL2 (PMID 33422634)

Cholestanols analog results in decreased expression of mRNA:
- CYP7A1 (PMID 15145977)

Cholestanols affects the activity of protein:
- NR1H4 (PMID 15576845)

Cholestanols analog results in increased activity of protein:
- NR1H4 (PMID 15145977)

Interactions in context:
- Cholestanols promotes the reaction [Paclitaxel results in increased expression of BAX protein] (PMID 33422634)
- Paclitaxel promotes the reaction [Cholestanols results in increased expression of BAX protein] (PMID 33422634)
- Cholestanols promotes the reaction [Paclitaxel results in decreased expression of BCL2 protein] (PMID 33422634)
- Cholestanols promotes the reaction [Paclitaxel results in increased expression of CASP3 protein] (PMID 33422634)
- Paclitaxel promotes the reaction [Cholestanols results in increased expression of CASP3 protein] (PMID 33422634)
- Cholestanols promotes the reaction [Glucosides results in increased expression of CASP9 protein] (PMID 33422634)
- Cholestanols binds to and results in increased activity of GPBAR1 protein (PMID 20023205)
- Cholestanols inhibits the reaction [Paclitaxel results in increased expression of TP53 protein] (PMID 33422634)

Effects on cell and tissue processes:
- Cholestanols promotes the reaction [Paclitaxel results in increased apoptotic DNA fragmentation], in HeLa Cells (PMID 33422634)
- Cholestanols results in increased apoptotic DNA fragmentation, in HeLa Cells (PMID 33422634)
- Paclitaxel promotes the reaction [Cholestanols results in increased apoptotic DNA fragmentation], in HeLa Cells (PMID 33422634)
- Cholestanols promotes the reaction [Paclitaxel results in increased apoptotic process], in HeLa Cells (PMID 33422634)
- Paclitaxel promotes the reaction [Cholestanols results in increased apoptotic process], in HeLa Cells (PMID 33422634)
- Cholestanols promotes the reaction [Paclitaxel results in decreased cellular metabolic process], in HeLa Cells (PMID 33422634)
- Cholestanols results in decreased cellular metabolic process, in HeLa Cells (PMID 33422634)
- Cholestanols results in increased cellular metabolic process, in HeLa Cells (PMID 33422634)
- Paclitaxel promotes the reaction [Cholestanols results in decreased cellular metabolic process], in HeLa Cells (PMID 33422634)
- Cholestanols promotes the reaction [Paclitaxel results in increased cysteine-type endopeptidase activity], in HeLa Cells (PMID 33422634)
- Cholestanols results in increased cysteine-type endopeptidase activity, in HeLa Cells (PMID 33422634)
- Paclitaxel promotes the reaction [Cholestanols results in increased cysteine-type endopeptidase activity], in HeLa Cells (PMID 33422634)
- Cholestanols promotes the reaction [[Paclitaxel results in increased negative regulation of mitotic cell cycle] which affects G0 to G1 transition], in HeLa Cells (PMID 33422634)
- [Cholestanols results in increased negative regulation of mitotic cell cycle] which affects G0 to G1 transition, in HeLa Cells (PMID 33422634)
- Paclitaxel promotes the reaction [[Cholestanols results in increased negative regulation of mitotic cell cycle] which affects G0 to G1 transition], in HeLa Cells (PMID 33422634)
- [Cholestanols results in increased negative regulation of mitotic cell cycle] which affects G2/M transition of mitotic cell cycle, in HeLa Cells (PMID 33422634)
- Cholestanols results in increased negative regulation of mitotic cell cycle, in HeLa Cells (PMID 33422634)
- Cholestanols affects reactive oxygen species metabolic process, in HeLa Cells (PMID 33422634)
- [Cholestanols affects reactive oxygen species metabolic process] which results in increased abundance of Reactive Oxygen Species, in HeLa Cells (PMID 33422634)
- Cholestanols promotes the reaction [[Paclitaxel affects reactive oxygen species metabolic process] which results in increased abundance of Reactive Oxygen Species], in HeLa Cells (PMID 33422634)
- Paclitaxel promotes the reaction [[Cholestanols affects reactive oxygen species metabolic process] which results in increased abundance of Reactive Oxygen Species], in HeLa Cells (PMID 33422634)
- Cholestanols affects regulation of mitochondrial membrane potential, in HeLa Cells, Mitochondria (PMID 33422634)
- Cholestanols promotes the reaction [Paclitaxel affects regulation of mitochondrial membrane potential], in HeLa Cells, Mitochondria (PMID 33422634)
- Paclitaxel promotes the reaction [Cholestanols affects regulation of mitochondrial membrane potential], in HeLa Cells, Mitochondria (PMID 33422634)
